EV71 induces neural cell apoptosis and autophagy through promoting ACOX1 downregulation and ROS accumulation
Enterovirus 71 induces neural cell apoptosis and autophagy through promoting ACOX1 downregulation and ROS generation. Lei You, et al. Virulence. 2020;11(1):537-553. PMC7250321, Figure 9

EV71 induces neural cell apoptosis and autophagy through promoting ACOX1 downregulation and ROS accumulation. In normal conditions, antioxidant response elements (AREs) are bound by small Maf dimers or other repressive factors like Bach1. Reactive oxidative stress (ROS) causes the nuclear translocation of NRF2. The activation of NRF2 is further promoted by positive pathway modulators like DJ-1. As a result, antioxidant response genes, like HO-1, are transcriptionally induced, and oxidative damage is minimized. In neural cells, including SK-N-SH cells and U251 cells, EV71 infection results in ACOX1 downregulation through 3D protein, further leads to peroxisome reduction. ACOX1 and peroxisome reduction increase ROS generation. ACOX1 knockdown downregulates DJ-1, NRF2, and HO-1 expression. ROS generation increase and antioxidant response downregulation together result in ROS accumulation, which further leads to caspase-3 activation and cell death. Treatment of antioxidants, including NAC and α-LA, inhibits EV71 replication, scavenges ROS production, and protects neural cells from death.

Candidate Homo sapiens genes, from OCR of the figure and alias matching: ACOX1, NLRP1, PARK7, HMOX1, MAF, BACH1
